Kdm4b (MGI:MGI:2442355)
Organism: Mus musculus
Type: Gene Ontology causal activity model

Annotated activities:
- Kdm4b has histone H3K36 demethylase activity [direct assay: PMID 16738407]
- Kdm4b has histone H3K9 demethylase activity [mutant phenotype: PMID 16738407]
- Kdm4b has histone demethylase activity [direct assay: PMID 19144645]
Other statements:
- Kdm4b (located in pericentric heterochromatin) [direct assay: PMID 16738407]